BioModels BIOMD0000000429: Schaber2012 - Hog pathway in yeast

Organism: Saccharomyces cerevisiae
Publication: PMID 23149687
Annotated as: GO:0000161

Schaber2012 - Hog pathway in yeast
The high osmolarity glycerol (HOG) pathway in the yeast Saccharomyces cerevisiae is one of the best-studied mitogen-activated protein kinase (MAPK) pathways and serves as a prototype signalling system for eukaryotes. This pathway is necessary and sufficient to adapt to high external osmolarity. A key component of this pathway is the stress-activated protein kinase (SAPK) Hog1, which is rapidly phosphorylated by the SAPK kinase Pbs2 upon hyper-osmotic shock, and which is the terminal kinase of two parallel signalling pathways, subsequently called the Sho1 branch and the Sln1 branch, respectively. Ensemble modelling (192 models) is used to study the yeast HOG pathway, a prototype for eukaryotic mitogen-activated kinase signalling systems. The best fit model (Model Nr.22: described here) provides new insights into the function of this system, some of which are then experimentally validated.
This model is described in the article:
Modelling reveals novel roles of two parallel signalling pathways and homeostatic feedbacks in yeast.
Schaber J, Baltanas R, Bush A, Klipp E, Colman-Lerner A.
Mol Syst Biol. 2012 Nov 13;8:622.
Abstract:
The high osmolarity glycerol (HOG) pathway in yeast serves as a prototype signalling system for eukaryotes. We used an unprecedented amount of data to parameterise 192 models capturing different hypotheses about molecular mechanisms underlying osmo-adaptation and selected a best approximating model. This model implied novel mechanisms regulating osmo-adaptation in yeast. The model suggested that (i) the main mechanism for osmo-adaptation is a fast and transient non-transcriptional Hog1-mediated activation of glycerol production, (ii) the transcriptional response serves to maintain an increased steady-state glycerol production with low steady-state Hog1 activity, and (iii) fast negative feedbacks of activated Hog1 on upstream signalling branches serves to stabilise adaptation response. The best approximating model also indicated that homoeostatic adaptive systems with two parallel redundant signalling branches show a more robust and faster response than single-branch systems. We corroborated this notion to a large extent by dedicated measurements of volume recovery in single cells. Our study also demonstrates that systematically testing a model ensemble against data has the potential to achieve a better and unbiased understanding of molecular mechanisms.

Compartments: Vos (size 29.5) GO:0005623; Vex (size 50000) GO:0005576; V (size 50) GO:0005623; M (size 1) GO:0005886

Species
- Glyin: symbol species_1; in Vos; initial 5.31e+06; CHEBI:17754. Intracellular glycerol, approximated by assuming a measured value of 0.1 mM/OD in 1 ml sample (Klipp, et al., 2005) and assuming 18•106 cells per ml sample culture and an average osmotic cell volume of 29.5 fl, i.e. 1/18/29.5•108.
- Hog1: symbol species_2; in Vos; initial 9.676; UniProt P32485 HOG1; SGD S000004103. MAP kinase
- Hog1PP: symbol species_3; in Vos; initial 0.201093; UniProt P32485 HOG1; KEGG C00562. Double phosphorylated, i.e. active, MAP kinase. It was derived from data that 2.23 % of the maximal phosphorylation is the steady state activation. f_n is the fraction in the nucleus at maximal phohsporylation.
- Pbs2: symbol species_4; in Vos; initial 3.57957; SGD S000003664. MAP kinase kinase
- Pbs2P: symbol species_5; in Vos; initial 0.00385515; UniProt P08018 PBS2. Activated MAP kinase kinase (Sln1 branch). Initial condition set such that a steady state of Hog1 phosphorylation is maintained.
- Phosphatase: symbol species_6; in Vos; initial 1.27698; UniProt P40048 PTP3. Placeholder for phosphatases like Ppt1/2/3 and others. Initial value derived from measured number of Ptp3 molecules (769, http://yeastgfp.yeastgenome.org)
- Protein: symbol species_7; in Vos; initial 1.34009; CHEBI:36080. Placeholder for Hog1-dependent proteins, especially Gpd1. Initial value derived from measured number of Gpd1 molecules (807, http://yeastgfp.yeastgenome.org)
- RNA: symbol species_8; in Vos; initial 1.003; CHEBI:33699. Placeholder for transcribed genes. Initial value derived from data, i.e. initial percentage of maximum.
- Hog1P: symbol species_9; in Vos; initial 1.39491; UniProt P32485 HOG1; KEGG C00562. Single phosphorylated MAP kinase. Initial condition set such that a steady state of Hog1 phosphorylation is maintained.
- Sho1: symbol species_10; in Vos; initial 3.86572; UniProt P40073 SHO1; SGD S000000920. One of the putative upstream sensors
- Sho1Pbs2P: symbol species_11; in Vos; initial 0.00342461; UniProt P40073 SHO1; UniProt P08018 PBS2. Active scaffold complex (Sho1 branch). Initial condition set such that a steady state of Hog1 phosphorylation is maintained.
- Hog1PPActive: symbol species_12; in Vos; initial 0.201093; fixed; UniProt P32485 HOG1
- Glyex: symbol species_13; in Vex; initial 9e+07; CHEBI:17754. Extracellular glycerol, assumed to be 100 times lower than 〖Gly〗_in.
- Fps1: symbol species_14; in M; initial 0.0255279; UniProt P23900 FPS1; SGD S000003966. Membrane bound open form of aquaglyceroporin Fps1 (assumed to be independent from volume change). Initially half of the channels is assumed to be open.
- Fps1P: symbol species_15; in M; initial 0.0255279; UniProt P23900 FPS1; SGD S000003966. Membrane bound closed form of aquaglyceroporin Fps1 (assumed to be independent from volume change) . Initially half of the channels is assumed to be closed.

Reactions
1. v1_fb: Pbs2 => Pbs2P
   modifiers: Hog1PPActive, Pbs2
   rate = compartment_1 * function_1(parameter_58, parameter_75, parameter_22, species_4 / compartment_1, species_12 / compartment_1, parameter_74, parameter_73)
   GO:0016310
   Simple cell surface area dependent linear activation of Pbs2 through the Sln1 branch, with transient inhibition by activated Hog1.
2. v2: Pbs2P => Pbs2
   modifiers: Phosphatase (raises the rate), Pbs2P
   rate = compartment_1 * function_2(parameter_72, species_6 / compartment_1, species_5 / compartment_1)
   GO:0016311
   Constitutive phosphatase dependent deactivation.
3. v5: Hog1 => Hog1P
   modifiers: Pbs2P (raises the rate), Sho1Pbs2P (raises the rate), Hog1
   rate = compartment_1 * function_3(parameter_25, species_5 / compartment_1, species_2 / compartment_1, parameter_41, species_11 / compartment_1)
   GO:0016310
   Linear phosphorylation of Hog1 by either the scaffold complex (Sho1-branch) or activated Pbs2 (Sln1-branch).
4. v6: Hog1P => Hog1
   modifiers: Phosphatase (raises the rate), Hog1P
   rate = compartment_1 * function_2(parameter_26, species_6 / compartment_1, species_9 / compartment_1)
   GO:0016311
   Constitutive phosphatase dependent de-phosphorylation.
5. v11: (nothing) => Protein
   modifiers: RNA (raises the rate)
   rate = compartment_1 * function_4(parameter_76, species_8 / compartment_1)
   GO:0006412
   Protein/enzyme production/synthesis
6. v12: Protein => (nothing)
   modifier: Protein
   rate = parameter_35 * species_7
   GO:0030163
   Protein/enzyme degradation
7. v13: (nothing) => Glyin
   modifiers: Protein, Hog1PPActive (raises the rate)
   rate = compartment_1 * function_5(parameter_86, species_7 / compartment_1, parameter_87, species_12 / compartment_1, parameter_88)
   GO:0006114
   Glycerol production. As glycerol concentration also involves other proteins and cofactors that are potentially limiting a saturation kinetic is assumed. In addition, effective enzyme concentration can be enhanced as a function of activated Hog1.
8. v14: Glyin <=> Glyex
   modifiers: Glyex, Glyin
   rate = function_6(parameter_16, species_13 / compartment_2, species_1 / compartment_1, parameter_28, parameter_27)
   GO:0015793
   Gradient driven glycerol flow out of the cell, where k_tr characterises the state of the aquaglyceroporin channel Fps1 and k_s the maximal transport capacity of the channel.
9. v9: (nothing) => RNA
   modifiers: Hog1PPActive (raises the rate)
   rate = compartment_1 * function_7(parameter_77, species_12 / compartment_1, parameter_78)
   GO:0006351
   Gene transcription. Hog1 mediated transcription also involves other proteins that are potentially limiting a saturation kinetic is assumed.
10. v10: RNA => (nothing)
   modifier: RNA
   rate = parameter_39 * species_8
   GO:0006402
   mRNA degradation
11. v7: Hog1P => Hog1PP
   modifiers: Pbs2P (raises the rate), Sho1Pbs2P (raises the rate), Hog1P
   rate = compartment_1 * function_3(parameter_25, species_5 / compartment_1, species_9 / compartment_1, parameter_41, species_11 / compartment_1)
   GO:0016310
   Linear phosphorylation of Hog1 by either the scaffold complex (Sho1-branch) or activated Pbs2 (Sln1-branch).
12. v8: Hog1PP => Hog1P
   modifiers: Phosphatase (raises the rate), Hog1PP
   rate = compartment_1 * function_2(parameter_26, species_6 / compartment_1, species_3 / compartment_1)
   GO:0016311
   Constitutive phosphatase dependent de-phosphorylation.
13. v4: Sho1Pbs2P => Sho1 + Pbs2
   modifier: Sho1Pbs2P
   rate = parameter_79 * species_11
   GO:0043241
   Constitutive dissociation of the scaffold complex.
14. v3_fb: Pbs2 + Sho1 => Sho1Pbs2P
   modifiers: Hog1PPActive, Pbs2, Sho1
   rate = compartment_1 * function_8(parameter_57, parameter_82, parameter_56, species_4 / compartment_1, species_10 / compartment_1, species_12 / compartment_1, parameter_80, parameter_81)
   GO:0006461
   Simple cell surface area dependent binding of Pbs2 to Sho1. The complex is supposed to be the active form. With transient inhibition by activated Hog1.
15. v15_5: Fps1 => Fps1P
   modifier: Fps1
   rate = compartment_4 * function_9(parameter_71, parameter_83, parameter_63, species_14 / compartment_4)
   GO:0016310
   Turgor dependent closure of Fps1, in conjunction with v16_5, v16_6, v16_7, v16_8.
16. v16_6: Fps1P => Fps1
   modifiers: Hog1PPActive (lowers the rate), Fps1P
   rate = compartment_4 * function_10(parameter_71, parameter_65, species_15 / compartment_4, species_12 / compartment_1, parameter_84, parameter_85)
   GO:0016311
   Activated Hog1 inhibited channel opening, in conjunction with v15_5.

Rules and equations
- compartment_3 = parameter_13 + compartment_1
- parameter_16 = (36 * pi)^(1 / 3) * compartment_3^(2 / 3)
- parameter_21 = {parameter_9 * ln(compartment_3 / parameter_15) if compartment_3 > parameter_15; otherwise 0}
- parameter_22 = {(parameter_47 - parameter_16) / parameter_47 - parameter_24 if (parameter_47 - parameter_16) / parameter_47 > parameter_24; otherwise 0}
- parameter_27 = parameter_86 * parameter_51 * (1 + parameter_87 * parameter_54) / (parameter_88 + parameter_51 * (1 + parameter_87 * parameter_54)) * parameter_46 / (0.5 * parameter_47 * (parameter_53 - parameter_50))
- parameter_28 = species_14 / compartment_4 / parameter_59
- parameter_29 = 100 * compartment_3 / parameter_12
- parameter_30 = 100 * species_3 / compartment_1 * compartment_1 / (parameter_14 * parameter_37 * parameter_46)
- parameter_31 = 19.9 * species_7 / compartment_1 * compartment_1 / (parameter_51 * parameter_46)
- parameter_32 = 17 * species_1 / compartment_1 * compartment_1 / (parameter_53 * parameter_46)
- parameter_33 = parameter_21 / (parameter_1 * parameter_2 * parameter_5)
- parameter_36 = 3.4 * species_8 / compartment_1 * compartment_1 / (parameter_52 * parameter_46)
- parameter_45 = species_1 / compartment_1 + parameter_20 * parameter_46 / compartment_1
- parameter_49 = {parameter_11 - parameter_50 + (1 - exp((parameter_48 - time) / parameter_6)) * 2 * parameter_4 * parameter_23 * 10^6 if time > parameter_48; otherwise parameter_11 - parameter_50}
- parameter_44 = parameter_49 + species_13 / compartment_2
- parameter_56 = {(parameter_47 - parameter_16) / parameter_47 - parameter_55 if (parameter_47 - parameter_16) / parameter_47 > parameter_55; otherwise 0}
- parameter_60 = species_14 / compartment_4 + species_15 / compartment_4
- parameter_62 = parameter_21^parameter_61 / (parameter_8^parameter_61 + parameter_21^parameter_61)
- parameter_63 = 1 - parameter_21^parameter_61 / (parameter_8^parameter_61 + parameter_21^parameter_61)
- parameter_69 = {{parameter_67 if time > parameter_68; otherwise 1} if parameter_70 = 1; otherwise 1}
- species_12 = parameter_69 * species_3 / compartment_1 * compartment_1
- d(compartment_1)/dt = (-parameter_7) * parameter_16 * (parameter_21 + parameter_5 * parameter_1 * parameter_2 * (parameter_44 - parameter_45))

Functions
- function_10(ko, k, S, M, Ki, h) = ko * k * S / (1 + (M / Ki)^h)
- function_9(ko, k, M, S) = ko * k * M * S
- function_8(ko, k, M1, S1, S2, M2, Ki, h) = ko * k * M1 * S1 * S2 / (1 + (M2 / Ki)^h)
- function_4(k, M) = k * M
- function_6(A, P, S, f, ks) = f * ks * A * (S - P)
- function_2(k, M, S) = k * M * S
- function_5(k1, M1, k2, M2, Km) = k1 * M1 * (1 + k2 * M2) / (Km + M1 * (1 + k2 * M2))
- function_7(k, M, Km) = k * M / (Km + M)
- function_3(k1, M1, S, k2, M2) = k1 * M1 * S + k2 * M2 * S
- function_1(ko, k, M1, S, M2, h, Ki) = ko * k * M1 * S / (1 + (M2 / Ki)^h)

Parameters
parameter_1 (R) = 8.314; parameter_2 (T) = 303.15; parameter_3 (mol) = 6.022e+23; parameter_4 (phi) = 0.93; parameter_5 (c2p) = 1e-09; parameter_6 (tm) = 10; parameter_7 (Lp) = 0.013; parameter_8 (P0) = 0.61; parameter_9 (eps) = 14.3; parameter_10 (minf) = 0.41; parameter_11 (ce_0) = 260000; parameter_12 (V_0) = 50
parameter_13 (Vb) = 20.5; parameter_14 (maxHog1nucf) = 0.8; parameter_15 (VP_0) = 47.912; parameter_17 (Hog1PPrelIniwt) = 2.23; parameter_18 (N2uM) = 5.62908e-05; parameter_19 (ci_0) = 502026; parameter_20 (cin_0) = 322026; parameter_23 (NaCl) = 0.4; parameter_24 (ActivOffsetSln1_nlfb) = -0.00071054; parameter_25 (kHog1phos1) = 42.6397; parameter_26 (kHog1dephos) = 1.78587; parameter_34 (Fps1ClosureRate) = 0.128379
parameter_35 (Protein_deg_k) = 6.78689e-05; parameter_37 (Hog1Total) = 0.382102; parameter_38 (Pbs2Total) = 0.121588; parameter_39 (RNA_deg_k_MM) = 7.09645; parameter_40 (Sho1Total) = 0.131158; parameter_41 (kHog1phos2) = 48.0004; parameter_42 (Hog1PPrelIniSln1) = 2.23; parameter_43 (Hog1PPrelIniSho1) = 2.23; parameter_46 (Vos_0) = 29.5; parameter_47 (A_0) = 65.6343; parameter_48 (ts) = 600; parameter_50 (Glyex_0) = 1800
parameter_51 (Protein_0) = 0.0454267; parameter_52 (RNA_0) = 0.034; parameter_53 (Glyin_0) = 180000; parameter_54 (Hog1PP_0) = 0.0068167; parameter_55 (ActivOffsetSho1_nlfb) = -0.00360654; parameter_57 (Sho1BranchActive) = 1; parameter_58 (Sln1BranchActive) = 1; parameter_59 (Fps1TotalIni) = 0.0510557; parameter_61 (TurgorActiv_h) = 2; parameter_64 (v16_5_k) = 0.00264562; parameter_65 (v16_6_k) = 0.00320327; parameter_66 (v16_7_k) = 0.00529124
parameter_67 (Hog1Activity) = 0.001; parameter_68 (tinh) = 600; parameter_70 (Inhibition) = 0; parameter_71 (Fps1Delta) = 1; parameter_72 (v2_k) = 0.607124; parameter_73 (v1_fb_Ki) = 0.00940584; parameter_74 (v1_fb_h) = 0.345701; parameter_75 (v1_fb_k) = 0.075474; parameter_76 (v11_k) = 9.06781e-05; parameter_77 (v9_k) = 18.1824; parameter_78 (v9_Km) = 0.506878; parameter_79 (v4_k1) = 0.00226722
parameter_80 (v3_fb_Ki) = 0.297524; parameter_81 (v3_fb_h) = 2.0793; parameter_82 (v3_fb_k) = 0.00459138; parameter_83 (v15_5_k) = 0.00529124; parameter_84 (v16_6_Ki) = 0.0811033; parameter_85 (v16_6_h) = 0.628719; parameter_86 (v13_k1) = 680.818; parameter_87 (v13_k2) = 46.8363; parameter_88 (v13_Km) = 0.420741

Initial assignments
- compartment_1 = parameter_46
- compartment_2 = 1000 * compartment_3
- species_1 = parameter_53 * compartment_1
- species_2 = (parameter_37 - species_9 / compartment_1 - species_3 / compartment_1) * compartment_1
- species_3 = parameter_54 * compartment_1
- species_4 = (parameter_38 - species_5 / compartment_1 - species_11 / compartment_1) * compartment_1
- species_5 = {-parameter_26 * species_6 / compartment_1 * (species_3 / compartment_1 + sqrt(species_3 / compartment_1 * (4 * parameter_37 - 3 * species_3 / compartment_1))) / (4 * parameter_25 * (species_3 / compartment_1 - parameter_37)) if parameter_58 = 1 and parameter_57 = 1; otherwise {-(parameter_25 * parameter_26 * species_6 / compartment_1 * species_3 / compartment_1 + sqrt((parameter_25 * parameter_26 * species_6 / compartment_1)^2 * species_3 / compartment_1 * (4 * parameter_37 - 3 * species_3 / compartment_1))) / (2 * parameter_25^2 * (species_3 / compartment_1 - parameter_37)) if parameter_58 = 1 and parameter_57 = 0; otherwise 0}} * compartment_1
- species_6 = 769 * parameter_18 * compartment_1
- species_7 = parameter_51 * compartment_1
- species_8 = parameter_52 * compartment_1
- species_9 = {1 / 2 * (-species_3 / compartment_1 + sqrt(species_3 / compartment_1 * (4 * parameter_37 - 3 * species_3 / compartment_1))) if parameter_58 = 1 and parameter_57 = 1; otherwise {((-parameter_25) * parameter_26 * species_6 / compartment_1 * species_3 / compartment_1 + sqrt((parameter_25 * parameter_26 * species_6 / compartment_1)^2 * species_3 / compartment_1 * (4 * parameter_37 - 3 * species_3 / compartment_1))) / (2 * parameter_25 * parameter_26 * species_6 / compartment_1) if parameter_58 = 1 and parameter_57 = 0; otherwise ((-parameter_41) * parameter_26 * species_6 / compartment_1 * species_3 / compartment_1 + sqrt((parameter_41 * parameter_26 * species_6 / compartment_1)^2 * species_3 / compartment_1 * (4 * parameter_37 - 3 * species_3 / compartment_1))) / (2 * parameter_41 * parameter_26 * species_6 / compartment_1)}} * compartment_1
- species_10 = (parameter_40 - species_11 / compartment_1) * compartment_1
- species_11 = {-parameter_26 * species_6 / compartment_1 * (species_3 / compartment_1 + sqrt(species_3 / compartment_1 * (4 * parameter_37 - 3 * species_3 / compartment_1))) / (4 * parameter_41 * (species_3 / compartment_1 - parameter_37)) if parameter_58 = 1 and parameter_57 = 1; otherwise {-(parameter_41 * parameter_26 * species_6 / compartment_1 * species_3 / compartment_1 + sqrt((parameter_41 * parameter_26 * species_6 / compartment_1)^2 * species_3 / compartment_1 * (4 * parameter_37 - 3 * species_3 / compartment_1))) / (2 * parameter_41^2 * (species_3 / compartment_1 - parameter_37)) if parameter_58 = 0 and parameter_57 = 1; otherwise 0}} * compartment_1
- species_13 = species_1 / compartment_1 / 100 * compartment_2
- species_14 = parameter_59 / 2 * compartment_4
- species_15 = parameter_59 / 2 * compartment_4
- parameter_13 = parameter_12 * parameter_10
- parameter_15 = parameter_12 * exp((-parameter_8) / parameter_9)
- parameter_18 = 1e+21 / (parameter_3 * compartment_1)
- parameter_19 = parameter_11 + parameter_8 / (parameter_5 * parameter_1 * parameter_2)
- parameter_20 = parameter_19 - species_1 / compartment_1
- parameter_24 = (-parameter_72) * species_6 / compartment_1 * species_5 / compartment_1 * (1 + (species_3 / compartment_1 / parameter_73)^parameter_74) / (parameter_75 * species_4 / compartment_1)
- parameter_35 = parameter_76 * species_8 / compartment_1 / (species_7 / compartment_1)
- parameter_37 = 6788 * parameter_18
- parameter_38 = 2160 * parameter_18
- parameter_39 = parameter_77 * species_3 / compartment_1 / (parameter_78 + species_3 / compartment_1) / (species_8 / compartment_1)
- parameter_40 = 2330 * parameter_18
- parameter_46 = parameter_12 * (1 - parameter_10)
- parameter_47 = (36 * pi)^(1 / 3) * parameter_12^(2 / 3)
- parameter_50 = parameter_53 / 100
- parameter_51 = 807 * parameter_18
- parameter_54 = {parameter_37 * parameter_17 * parameter_14 / 100 if parameter_58 = 1 and parameter_57 = 1; otherwise {parameter_37 * parameter_42 * parameter_14 / 100 if parameter_58 = 1 and parameter_57 = 0; otherwise parameter_37 * parameter_43 * parameter_14 / 100}}
- parameter_55 = (-parameter_79) * species_11 / compartment_1 * (1 + (species_3 / compartment_1 / parameter_80)^parameter_81) / (parameter_82 * species_4 / compartment_1 * species_10 / compartment_1)
- parameter_59 = 907 * parameter_18
- parameter_64 = parameter_83 * species_14 / compartment_4 * parameter_63 / (species_15 / compartment_4)
- parameter_65 = parameter_83 * species_14 / compartment_4 * parameter_63 * (1 + (species_3 / compartment_1 / parameter_84)^parameter_85) / (species_15 / compartment_4)
- parameter_66 = parameter_83 * species_14 / compartment_4 * parameter_63 / (species_15 / compartment_4 * parameter_62)